Organism: Vibrio cholerae serotype O1 (strain ATCC 39315 / El Tor Inaba N16961)

Member: Cysteine desulfurase IscS, gene iscS (VC_0748), UniProt Q9KTY2, EC 2.8.1.7
  (sulfur carrier)-H + L-cysteine = (sulfur carrier)-SH + L-alanine [RHEA:43892]
  Cofactors: pyridoxal 5'-phosphate
  Location: Cytoplasm
  Evidence for the pathway: by sequence model

Pathway: iron-sulfur cluster biosynthesis (cofactor biosynthesis) in Vibrio cholerae serotype O1 (strain ATCC 39315 / El Tor Inaba N16961).
